GAA (HGNC:4065)
Organism: Homo sapiens
Type: Gene Ontology causal activity model

Activities:
1. activity of GAA [PMID 5264799]
   is causally upstream of or within glycophagy [PMID 5264799]

2. alpha-1,4-glucosidase activity, enabled by GAA [PMID 24417]

3. glucan 1,6-alpha-glucosidase activity, enabled by GAA [PMID 24417]

Gene products: GAA